Source: MiMeDB, the Microbial Metabolites Database

Reactions (main precursor => main product)
7-Cyano-7-carbaguanine => Guanine; enzyme: tRNA-guanine(15) transglycosylase; found in 35 microbes, among them Methanococcus maripaludis, Methanobrevibacter smithii, Methanococcus vannielii, Methanococcus aeolicus, Candidatus Korarchaeum cryptofilum, Thermococcus onnurineus, Methanothermobacter thermautotrophicus, Archaeoglobus fulgidus, Pyrococcus horikoshii, Methanospirillum hungatei, Methanosphaera stadtmanae, Natronomonas pharaonis, Methanosarcina barkeri, Sulfolobus acidocaldarius, Methanocaldococcus jannaschii, Thermococcus kodakarensis, Haloarcula marismortui, Picrophilus torridus, Nanoarchaeum equitans, Methanosarcina mazei, Pyrococcus furiosus, Methanosarcina acetivorans, Methanopyrus kandleri, Pyrobaculum aerophilum, Sulfolobus tokodaii, Thermoplasma volcanium, Sulfolobus solfataricus, Haloferax volcanii, Thermoplasma acidophilum, Halobacterium salinarum, Pyrococcus abyssi, Aeropyrum pernix; source RHEA

Reaction type: Glycosidic bond hydrolysis